Curated chemical-gene interactions, Comparative Toxicogenomics Database
Organism: Rattus norvegicus

The compound results in increased activity of protein:
- Gabrr3 (PMID 10635063)

Interactions in context:
- the compound inhibits the reaction [Ammonium Chloride results in decreased phosphorylation of BAD protein] (PMID 14535961)
- (1,2,5,6-tetrahydropyridin-4-yl)methylphosphinic acid inhibits the reaction [the compound inhibits the reaction [Ammonium Chloride results in increased activity of CASP3 protein]] (PMID 14535961)
- the compound inhibits the reaction [Ammonium Chloride results in increased activity of CASP3 protein] (PMID 14535961)
- (1,2,5,6-tetrahydropyridin-4-yl)methylphosphinic acid inhibits the reaction [the compound inhibits the reaction [Ammonium Chloride results in increased activity of CASP9 protein]] (PMID 14535961)
- the compound inhibits the reaction [Ammonium Chloride results in increased activity of CASP9 protein] (PMID 14535961)
- (1,2,5,6-tetrahydropyridin-4-yl)methylphosphinic acid inhibits the reaction [the compound inhibits the reaction [Ammonium Chloride results in increased cleavage of PARP1 protein]] (PMID 14535961)
- the compound inhibits the reaction [Ammonium Chloride results in increased cleavage of PARP1 protein] (PMID 14535961)

Compound: 4-aminocrotonic acid (MeSH C055331)
